L-valine biosynthesis in Buchnera aphidicola subsp. Acyrthosiphon pisum (strain APS) (Acyrthosiphon pisum symbiotic bacterium)

Class: Amino-acid biosynthesis

Sub-pathway: L-valine from pyruvate
Step 1 of 4: Acetolactate synthase small subunit, gene ilvH (BU225), UniProt P57320, EC 2.2.1.6
  2 pyruvate + H(+) = (2S)-2-acetolactate + CO2 [RHEA:25249]
Step 1 of 4: Acetolactate synthase large subunit, gene ilvI (BU226), UniProt P57321, EC 2.2.1.6
  2 pyruvate + H(+) = (2S)-2-acetolactate + CO2 [RHEA:25249]
  Cofactors: Mg(2+), thiamine diphosphate
Step 2 of 4: Ketol-acid reductoisomerase (NADP(+)), gene ilvC (BU599), UniProt P57655, EC 1.1.1.86
  (2R)-2,3-dihydroxy-3-methylbutanoate + NADP(+) = (2S)-2-acetolactate + NADPH + H(+) [RHEA:22068]
  (2R,3R)-2,3-dihydroxy-3-methylpentanoate + NADP(+) = (S)-2-ethyl-2-hydroxy-3-oxobutanoate + NADPH + H(+) [RHEA:13493]
  Cofactors: Mg(2+)
  Evidence for the pathway: by sequence model
Step 3 of 4: Dihydroxy-acid dehydratase, gene ilvD (BU600), UniProt P57656, EC 4.2.1.9
  (2R)-2,3-dihydroxy-3-methylbutanoate => 3-methyl-2-oxobutanoate + H2O [RHEA:24809]
  (2R,3R)-2,3-dihydroxy-3-methylpentanoate => (S)-3-methyl-2-oxopentanoate + H2O [RHEA:27694]
  Cofactors: [2Fe-2S] cluster, Mg(2+)
  Function: Functions in the biosynthesis of branched-chain amino acids. Catalyzes the dehydration of (2R,3R)-2,3-dihydroxy-3-methylpentanoate (2,3-dihydroxy-3-methylvalerate) into 2-oxo-3-methylpentanoate (2-oxo-3-methylvalerate) and of (2R)-2,3-dihydroxy-3-methylbutanoate (2,3-dihydroxyisovalerate) into 2-oxo-3-methylbutanoate (2-oxoisovalerate), the penultimate precursor to L-isoleucine and L-valine, respectively.
  Evidence for the pathway: by sequence model
